Protein kinase C-like 1 (PKC1, UniProt P24583)

Organism: Saccharomyces cerevisiae S288C
EC: 2.7.11.13

Regulation
GTP-binding protein RHO1 activates (+) Protein kinase C-like 1
Protein kinase C-like 1 activates (+) Phosphorylated serine/threonine-protein kinase BCK1/SLK1/SSP31

Function
Protein serine/threonine kinase; essential for cell wall remodeling during growth; localized to sites of polarized growth and the mother-daughter bud neck; homolog of the alpha, beta, and gamma isoforms of mammalian protein kinase C (PKC). - Yeast Genome